Axonal growth stimulation
Signed pathway graph from Reactome. Organism: Homo sapiens.
Genes (4): ARHGEF1, NGF, NGFR, RHOA

ARHGEF1 activates or gives rise to (+) RhoA (Mg cofactor):GTP
RHOA:RHO-GDIalpha:p75NTR is a complex of RHOA:RHO-GDIalpha, NGFR
RhoA (Mg cofactor):GDP is a complex of RHOA:RHO-GDIalpha:p75NTR
RhoA (Mg cofactor):GDP activates or gives rise to (+) RhoA (Mg cofactor):GTP
RHO-GDIalpha:p75NTR is a complex of RHOA:RHO-GDIalpha:p75NTR
RhoA:Rho-GDIalpha:p75NTR:NGF is a complex of beta-NGF homodimer, RHOA:RHO-GDIalpha:p75NTR